Pathway: L-valine biosynthesis
Organism: Geotalea uraniireducens (strain Rf4) (Geobacter uraniireducens)

Class: Amino-acid biosynthesis

Sub-pathway: L-valine from pyruvate
Step 2 of 4: Ketol-acid reductoisomerase (NADP(+)), gene ilvC (Gura_3718), UniProt A5G7V3, EC 1.1.1.86
  (2R)-2,3-dihydroxy-3-methylbutanoate + NADP(+) = (2S)-2-acetolactate + NADPH + H(+) [RHEA:22068]
  (2R,3R)-2,3-dihydroxy-3-methylpentanoate + NADP(+) = (S)-2-ethyl-2-hydroxy-3-oxobutanoate + NADPH + H(+) [RHEA:13493]
  Cofactors: Mg(2+)
  Function: Involved in the biosynthesis of branched-chain amino acids (BCAA). Catalyzes an alkyl-migration followed by a ketol-acid reduction of (S)-2-acetolactate (S2AL) to yield (R)-2,3-dihydroxy-isovalerate. In the isomerase reaction, S2AL is rearranged via a Mg-dependent methyl migration to produce 3-hydroxy-3-methyl-2-ketobutyrate (HMKB). In the reductase reaction, this 2-ketoacid undergoes a metal-dependent reduction by NADPH to yield (R)-2,3-dihydroxy-isovalerate.
  Evidence for the pathway: by sequence model
Step 3 of 4: Dihydroxy-acid dehydratase, gene ilvD (Gura_3721), UniProt A5G7V6, EC 4.2.1.9
  (2R)-2,3-dihydroxy-3-methylbutanoate => 3-methyl-2-oxobutanoate + H2O [RHEA:24809]
  (2R,3R)-2,3-dihydroxy-3-methylpentanoate => (S)-3-methyl-2-oxopentanoate + H2O [RHEA:27694]
  Cofactors: [2Fe-2S] cluster, Mg(2+)
  Evidence for the pathway: by sequence model
